Curated chemical-gene interactions, Comparative Toxicogenomics Database
Organism: Homo sapiens

The compound results in decreased expression of mRNA:
- APEX2, APTX, ASTE1, ATM, ATR, ATRIP, ATXN3, BLM, BRCA1, BTG2, CEBPG, CENPS, CHEK1, CIB1, CUL4A, CUL4B, DCLRE1A, DNA2, EXO1, FANCG, FANCI, FANCL, FBH1, FEN1, GTF2H1, GTF2H3, GTF2H4, GTF2H5, H2AX, INTS3, MDC1, MORF4L1, MUS81, NABP1, NBN, NONO, NSMCE1, NTHL1, PARP1, PARP2, PARP4, PNKP, POLA1, POLD1, POLD4, POLE2, POLG, POLQ, PRKDC, PWWP3A, RAD23A, RAD50, RAD51C, RAD54B, RAD54L, RBM14, RDM1, RFC1, RFC3, RFWD3, RPA1, SIRT1, SLX4, SMUG1, SOD1, TOP2A, TP53, TP53BP1, TRIP13, TYMS, UNG, USP10, WRNIP1, XRCC1, XRCC3 (PMID 21878529)
- TLR9 (PMID 21823020)

The compound results in increased expression of mRNA:
- ABL1, ALKBH2, ALKBH3, ASF1A, BCCIP, CCNH, CCNO, CDKN2D, CRY1, CRY2, ERCC8, EYA3, FANCB, GADD45A, HMGB1, JMY, MGMT, MPG, PMS2, PTTG1, RAD23B, RAD9A, RBX1, RRM2B, SETMAR, SETX, SFPQ, SLK, SMG1, SPRTN, SUMO1, TDG, UBE2N, UBE2V1, UIMC1, USP1, UVRAG, XRCC5 (PMID 21878529)
- TLR9 (PMID 21823020)

The compound results in increased expression of protein:
- CCND2, CCND3, CDK6 (PMID 17209053)
- CCR7, CD86, IL6 (PMID 32642412)
- CD274 (PMID 19949061)

The compound results in increased phosphorylation of protein:
- MAPK1, MAPK3, MAPK8, MAPK9, RB1 (PMID 17209053)

The compound results in increased secretion of protein:
- IL10, IL6 (PMID 17209053)

The compound results in decreased expression of protein:
- RAD51, SIRT1 (PMID 21878529)

The compound affects the localization of protein:
- TLR9 (PMID 24990399)

The compound results in increased activity of protein:
- TLR9 (PMID 19949061)

Interactions in context:
- 4-(4-fluorophenyl)-2-(4-hydroxyphenyl)-5-(4-pyridyl)imidazole inhibits the reaction [the compound results in increased expression of CCND3 protein] (PMID 17209053)
- 4-(4-fluorophenyl)-2-(4-hydroxyphenyl)-5-(4-pyridyl)imidazole inhibits the reaction [Tretinoin promotes the reaction [the compound results in increased expression of CCND3 protein]] (PMID 17209053)
- Ro 41-5253 inhibits the reaction [Tretinoin promotes the reaction [the compound results in increased expression of CCND3 protein]] (PMID 17209053)
- Tretinoin promotes the reaction [the compound results in increased expression of CCND3 protein] (PMID 17209053)
- [Tretinoin results in increased secretion of IL10 protein] promotes the reaction [the compound results in increased expression of CCND3 protein] (PMID 17209053)
- U 0126 inhibits the reaction [the compound results in increased expression of CCND3 protein] (PMID 17209053)
- Arsenic Trioxide promotes the reaction [the compound results in increased expression of CD274 protein] (PMID 32642412)
- chloroquine diphosphate inhibits the reaction [the compound results in increased expression of CD274 protein] (PMID 19949061)
- Chloroquine inhibits the reaction [the compound results in increased expression of HSPA1B protein] (PMID 17046822)
- the compound promotes the reaction [[TLR9 co-treated with MYD88] results in increased expression of HSPA1B protein] (PMID 17046822)
- 4-(4-fluorophenyl)-2-(4-hydroxyphenyl)-5-(4-pyridyl)imidazole inhibits the reaction [Tretinoin promotes the reaction [the compound results in increased secretion of IL10 protein]] (PMID 17209053)
- Tretinoin promotes the reaction [the compound results in increased secretion of IL10 protein] (PMID 17209053)
- Tretinoin promotes the reaction [the compound results in increased phosphorylation of MAPK1 protein] (PMID 17209053)
- Tretinoin promotes the reaction [the compound results in increased phosphorylation of MAPK3 protein] (PMID 17209053)
- Tretinoin promotes the reaction [the compound results in increased phosphorylation of RB1 protein] (PMID 17209053)
- [the compound results in decreased expression of TLR9 mRNA] which results in decreased susceptibility to Cisplatin (PMID 21823020)

Effects on cell and tissue processes:
- the compound results in increased cell cycle, in B-Lymphocytes, Cells, Cultured (PMID 17209053)
- Tretinoin promotes the reaction [the compound results in increased cell cycle], in B-Lymphocytes, Cells, Cultured (PMID 17209053)
- 4-(4-fluorophenyl)-2-(4-hydroxyphenyl)-5-(4-pyridyl)imidazole inhibits the reaction [[Tretinoin co-treated with the compound] results in increased cell differentiation], in Plasma Cells, Cells, Cultured (PMID 17209053)
- [the compound co-treated with Tretinoin] results in increased cell differentiation, in Plasma Cells, Cells, Cultured (PMID 17209053)
- Ro 41-5253 inhibits the reaction [Tretinoin promotes the reaction [the compound results in increased cell differentiation]], in Plasma Cells (PMID 17209053)
- 4-(2-(5,6,7,8-tetrahydro-5,5,8,8-tetramethyl-2-naphthalenyl)-1-propenyl)benzoic acid promotes the reaction [the compound results in increased cell population proliferation], in B-Lymphocytes, Cells, Cultured (PMID 17209053)
- 4-(4-fluorophenyl)-2-(4-hydroxyphenyl)-5-(4-pyridyl)imidazole inhibits the reaction [the compound results in increased cell population proliferation], in B-Lymphocytes, Cells, Cultured (PMID 17209053)
- 4-(4-fluorophenyl)-2-(4-hydroxyphenyl)-5-(4-pyridyl)imidazole inhibits the reaction [Tretinoin promotes the reaction [the compound results in increased cell population proliferation]], in B-Lymphocytes, Cells, Cultured (PMID 17209053)
- Am 580 promotes the reaction [the compound results in increased cell population proliferation], in B-Lymphocytes, Cells, Cultured (PMID 17209053)
- the compound results in increased cell population proliferation, in B-Lymphocytes, Cells, Cultured (PMID 17209053)
- Ro 41-5253 inhibits the reaction [Tretinoin promotes the reaction [the compound results in increased cell population proliferation]], in B-Lymphocytes, Cells, Cultured (PMID 17209053)
- U 0126 inhibits the reaction [the compound results in increased cell population proliferation], in B-Lymphocytes, Cells, Cultured (PMID 17209053)
- the compound results in increased lymphocyte activation, in B-Lymphocytes, Cells, Cultured (PMID 17209053)
- the compound results in increased MAPK cascade, in B-Lymphocytes (PMID 17209053)
- Tretinoin promotes the reaction [the compound results in increased MAPK cascade], in B-Lymphocytes (PMID 17209053)
- Arsenic Trioxide inhibits the reaction [the compound results in increased positive regulation of interferon-alpha production], in Dendritic Cells (PMID 32642412)
- chloroquine diphosphate inhibits the reaction [the compound results in increased positive regulation of interferon-alpha production], in Dendritic Cells (PMID 19949061)
- the compound results in increased positive regulation of interferon-alpha production, in Dendritic Cells (PMID 19949061, 32642412)
- chloroquine diphosphate inhibits the reaction [the compound results in increased tryptophan catabolic process to kynurenine], in Dendritic Cells (PMID 19949061)
- the compound results in increased tryptophan catabolic process to kynurenine, in Dendritic Cells (PMID 19949061)

Compound: CPG-oligonucleotide (MeSH C408982)
